Regulon: Cg1211 regulon
Species: Corynebacterium glutamicum ATCC 13032
Database: RegPrecise 3
Biological process: Metabolite transport
Regulator family: MarR
Regulator locus tag: cg1211
Regulog: Cg1211 - Corynebacteriaceae
Regulator type: Transcription factor
Size: 2 genes in 2 operons
Method: comparative genomics reconstruction; positions are relative to the first gene's start codon

Regulated operons:
- cg1212. Sites: TGTTGCATGATGCAATA at -81 (score 5.7); AATTGCATGATGCAATA at -38 (score 6). Genes: cg1212: Predicted transporter, MFS family.
- cg1211. Sites: TATTGCATCATGCAATT at -123 (score 6); TATTGCATCATGCAACA at -80 (score 5.7). Genes: cg1211: Predicted drug resistance regulator, MarR family.
